Protocadherin gamma-B2 (gene PCDHGB2, UniProt Q9Y5G2, HMDBP07923, locus 5q31); also called PCDH-gamma-B2

Organism: Homo sapiens
Location: Cell membrane; Single-pass type I membrane protein
General function: Involved in calcium ion binding
Specific function: Potential calcium-dependent cell-adhesion protein. May be involved in the establishment and maintenance of specific neuronal connections in the brain
Domains: Cadherin (PF00028), Cadherin_2 (PF08266)

Associated metabolites:
Calcium

Gene Ontology:
Component: cell part; membrane; plasma membrane
Function: ion binding; cation binding; metal ion binding; binding; calcium ion binding
Process: cellular process; cell adhesion; cell-cell adhesion; homophilic cell adhesion

References:
PMID 15489334, PMID 10380929